Organism: Homo sapiens

Subunits
Bcl-2 homologous antagonist/killer (BAK1, UniProt Q16611). In the presence of an appropriate stimulus, accelerates programmed cell death by binding to, and antagonizing the anti-apoptotic action of BCL2 or its adenovirus homolog E1B 19k protein. Low micromolar levels of zinc ions inhibit the promotion of apoptosis.
Induced myeloid leukemia cell differentiation protein Mcl-1 (MCL1, UniProt Q07820). Involved in the regulation of apoptosis versus cell survival, and in the maintenance of viability but not of proliferation. Mediates its effects by interactions with a number of other regulators of apoptosis. Isoform 1 inhibits apoptosis. Isoform 2 promotes apoptosis.

Enzyme or complex: MCL1-BAK1 complex